MNXR202320: reaction in the MetaNetX namespace

Reaction: (11Z,14Z,17Z)-eicosatrienoate (MNXM1108488) + O2 (MNXM735438) = 12-hydroperoxy-(10E,14Z,17Z)-eicosatrienoate (MNXM1378800)
Mass and charge balanced.
Compounds:
- (11Z,14Z,17Z)-eicosatrienoate (MNXM1108488; chebi:77223), C20H33O2, charge -1, SMILES CC/C=C\C/C=C\C/C=C\CCCCCCCCCC(=O)[O-]
- O2 (MNXM735438; chebi:15379), O2, charge 0, SMILES O=O
- 12-hydroperoxy-(10E,14Z,17Z)-eicosatrienoate (MNXM1378800; chebi:194415), C20H33O4, charge -1, SMILES CC/C=C\C/C=C\CC(/C=C/CCCCCCCCC(=O)[O-])OO

The same reaction in each source database:
- Rhea 75667: (11Z,14Z,17Z)-eicosatrienoate + O2 = 12-hydroperoxy-(10E,14Z,17Z)-eicosatrienoate
